CTP biosynthesis via de novo pathway in Malacoplasma penetrans (strain HF-2) (Mycoplasma penetrans)

Class: Pyrimidine metabolism

Sub-pathway: UDP from UMP (UMPK route)
Step 1 of 1: Uridylate kinase, gene pyrH (MYPE9570), UniProt Q8EUG9, EC 2.7.4.22
  UMP + ATP = UDP + ADP [RHEA:24400]
  Regulation: Inhibited by UTP.
  Location: Cytoplasm
  Function: Catalyzes the reversible phosphorylation of UMP to UDP.
  Evidence for the pathway: by sequence model
